Ternatin C5 (cpd15019) in ModelSEED biochemistry

formula C36H41O25, charge -1, mass 872.0; SMILES O=C([O-])CC(=O)OC[C@H]1O[C@@H](Oc2cc3c([O-])cc(O)cc3[o+]c2-c2cc(O[C@H]3O[C@@H](CO)[C@H](O)[C@@H](O)[C@@H]3O)c(O)c(O[C@@H]3O[C@H](CO)[C@@H](O)[C@H](O)[C@H]3O)c2)[C@H](O)[C@@H](O)[C@@H]1O; InChIKey WTWWJFYJOBVFTF-SQERPHHCSA-M

Synonyms: Delphinidin 3-O-(6''-O-malonyl)-beta-D-glucoside-3',5'-di-O-beta-D-glucoside; delphinidin 3-O-(6''-O-malonyl)-beta-glucoside-3',5'-di-O-beta-glucoside

KEGG C16303; MetaCyc CPD-7864

Formed in:
- UDP-glucose + Delphinidin 3-O-(6''-O-malonyl)-beta-glucoside-3'-O-beta-glucoside => UDP + H+ + Ternatin C5 (rxn07704, EC 2.4.1.249)
- delphinidin 3-O-(6''-O-malonyl)-beta-glucoside + 2 UDP-GLUCOSE => 2 UDP + 2 H+ + Ternatin C5 (rxn23654, EC 2.4.1.249)
- Delphinidin 3-O-(6''-O-malonyl)-beta-glucoside-3'-O-beta-glucoside + UDP-GLUCOSE => UDP + H+ + Ternatin C5 (rxn24692)
- 2 UDP-glucose + delphinidin 3-O-(6''-O-malonyl)-beta-glucoside => 2 UDP + 2 H+ + Ternatin C5 (rxn37188, EC 2.4.1.249)
- 2 UDP-glucose + Delphinidin 3-O-(6-O-malonyl-beta-D-glucoside) => 2 UDP + 2 H+ + Ternatin C5 (rxn39988)
Consumed in:
- Ternatin C5 => Ternatin A1 (rxn07705)
- Ternatin C5 + 1-O-coumaroyl-beta-D-glucose <=> D-Glucose + H+ + ternatin C3 (rxn41225)